MNXR171908: reaction in the MetaNetX namespace

Reaction: tetradecanoate + NH4(+) = tetradecamide + H2O
Mass and charge balanced.
Compounds:
- tetradecanoate (MNXM314; chebi:30807), C14H27O2, charge -1, SMILES CCCCCCCCCCCCCC(=O)[O-]
- NH4(+) (MNXM729302; chebi:28938), H4N, charge 1, SMILES [H][N+]([H])([H])[H]
- tetradecamide (MNXM62834; chebi:137125), C14H29NO, charge 0, SMILES CCCCCCCCCCCCCC(N)=O
- H2O (WATER; mnx:WATER), H2O, charge 0, SMILES [H]O[H]

The same reaction in each source database:
- Rhea 62992: tetradecamide + H2O = tetradecanoate + NH4(+)
